KYNU: innate immunity interactions
Curated in InnateDB. Organism: Homo sapiens.

- NME2 interacts with KYNU (physical association; KYNU dna). chromatin immunoprecipitation assay, epithelial cell of lung, lung adenocarcinoma cell line, PMID 25249619